Organism: Aeromonas hydrophila subsp. hydrophila (strain ATCC 7966 / DSM 30187 / BCRC 13018 / CCUG 14551 / JCM 1027 / KCTC 2358 / NCIMB 9240 / NCTC 8049)

Sub-pathway: isopentenyl diphosphate from 1-deoxy-D-xylulose 5-phosphate
Step 1 of 6: 1-deoxy-D-xylulose 5-phosphate reductoisomerase, gene dxr (AHA_1179), UniProt A0KHG9, EC 1.1.1.267
  1-deoxy-D-xylulose 5-phosphate + NADPH + H(+) => 2-C-methyl-D-erythritol 4-phosphate + NADP(+) [RHEA:13717]
  Cofactors: Mg(2+), Mn(2+)
  Function: Catalyzes the NADPH-dependent rearrangement and reduction of 1-deoxy-D-xylulose-5-phosphate (DXP) to 2-C-methyl-D-erythritol 4-phosphate (MEP).
  Evidence for the pathway: by sequence model
Step 2 of 6: 2-C-methyl-D-erythritol 4-phosphate cytidylyltransferase, gene ispD (AHA_0823), UniProt A0KGH5, EC 2.7.7.60
  2-C-methyl-D-erythritol 4-phosphate + CTP + H(+) = 4-CDP-2-C-methyl-D-erythritol + diphosphate [RHEA:13429]
  Function: Catalyzes the formation of 4-diphosphocytidyl-2-C-methyl-D-erythritol from CTP and 2-C-methyl-D-erythritol 4-phosphate (MEP).
  Evidence for the pathway: by sequence model
Step 3 of 6: 4-diphosphocytidyl-2-C-methyl-D-erythritol kinase, gene ispE (AHA_3152), UniProt A0KN01, EC 2.7.1.148
  4-CDP-2-C-methyl-D-erythritol + ATP = 4-CDP-2-C-methyl-D-erythritol 2-phosphate + ADP + H(+) [RHEA:18437]
  Evidence for the pathway: by sequence model
Step 6 of 6: 4-hydroxy-3-methylbut-2-enyl diphosphate reductase, gene ispH (AHA_0685), UniProt A0KG42, EC 1.17.7.4
  isopentenyl diphosphate + 2 oxidized [2Fe-2S]-[ferredoxin] + H2O = (2E)-4-hydroxy-3-methylbut-2-enyl diphosphate + 2 reduced [2Fe-2S]-[ferredoxin] + 2 H(+) [RHEA:24488]
  dimethylallyl diphosphate + 2 oxidized [2Fe-2S]-[ferredoxin] + H2O = (2E)-4-hydroxy-3-methylbut-2-enyl diphosphate + 2 reduced [2Fe-2S]-[ferredoxin] + 2 H(+) [RHEA:24825]
  Cofactors: [4Fe-4S] cluster
  Evidence for the pathway: by sequence model

Pathway: isopentenyl diphosphate biosynthesis via DXP pathway (isoprenoid biosynthesis) in Aeromonas hydrophila subsp. hydrophila (strain ATCC 7966 / DSM 30187 / BCRC 13018 / CCUG 14551 / JCM 1027 / KCTC 2358 / NCIMB 9240 / NCTC 8049).
